Variant: PCNA mutation
KEGG variant 5111v1, Homo sapiens
Type: Loss of function
Gene: PCNA  proliferating cell nuclear antigen

Variations:
- mutations; OmimVar: 176740

Networks:
- Nucleotide excision repair (nt06502)
- Double-strand break repair (nt06506)
- DNA replication (nt06509)

Diseases:
- Ataxia-telangiectasia-like syndrome (H02014)

References:
- Baple EL et al. Hypomorphic PCNA mutation underlies a human DNA repair disorder. J Clin Invest 124:3137-46 (2014) doi:10.1172/JCI74593
- Paul Solomon Devakumar LJ et al. Effective mismatch repair depends on timely control of PCNA retention on DNA by the Elg1 complex. Nucleic Acids Res 47:6826-6841 (2019) doi:10.1093/nar/gkz441
